Ortholog: RIO kinase 2
KEGG ortholog K07179
Symbol: RIOK2
EC: 2.7.11.1

Pathways
  Ribosome biogenesis in eukaryotes (map03008)

Functional classification
  KEGG Orthology (KO) > Brite Hierarchies > Protein families: metabolism > Protein kinases
  KEGG Orthology (KO) > Brite Hierarchies > Protein families: genetic information processing > Ribosome biogenesis
  Enzymes > 2. Transferases > 2.7  Transferring phosphorus-containing groups > 2.7.11  Protein-serine/threonine kinases > 2.7.11.1  non-specific serine/threonine protein kinase
  Protein kinases > Serine/threonine kinases: Other > RIO family [OT]
  Ribosome biogenesis > Eukaryotic type > Pre-40S particles > Kinases

Genes in model organisms
  Homo sapiens (human): RIOK2
  Mus musculus (house mouse): Riok2
  Drosophila melanogaster (fruit fly): RIOK2
  Caenorhabditis elegans (nematode): riok-2
  Saccharomyces cerevisiae (budding yeast): RIO2
  Arabidopsis thaliana (thale cress): AT3G51270
  Rattus norvegicus (rat): Riok2
  Danio rerio (zebrafish): riok2
  Schizosaccharomyces pombe (fission yeast): rio2
  Oryza sativa japonica (Japanese rice): 4324901

Cross-references
  COG: COG0478

References
  Zemp I et al. Distinct cytoplasmic maturation steps of 40S ribosomal subunit precursors require hRio2. J Cell Biol 185:1167-80 (2009) doi:10.1083/jcb.200904048
  LaRonde-LeBlanc N and Wlodawer A. The RIO kinases: an atypical protein kinase family required for ribosome biogenesis and cell cycle progression. Biochim Biophys Acta 1754:14-24 (2005) doi:10.1016/j.bbapap.2005.07.037
